Structure, Chemical Synthesis, and Biosynthesis of Prodiginine Natural Products
Structure, Chemical Synthesis, and Biosynthesis of Prodiginine Natural Products. Dennis X. Hu, et al. Chem Rev. ;116(14):7818-7853. PMC5555159, Scheme 24

aAbbreviations: A, adenylation; ACP, acyl carrier protein; KS, ketosynthase; OAS, α-oxamine synthase; OMT, O-methyltransferase; PCP, peptidyl carrier protein; PPTase, phosphopantetheinyl transferase.

Text mining of the figure suggests these Homo sapiens genes: PIGC, FMN1, PIGA, PIGL, PIGF, PIGM, PIGG, PIGH, MAP7, PIGN, PLP1
